Peptidoglycan recycling in Cupriavidus pinatubonensis (strain JMP 134 / LMG 1197) (Cupriavidus necator (strain JMP 134))

Class: Cell wall biogenesis

Member: Anhydro-N-acetylmuramic acid kinase, gene anmK (Reut_A0474), UniProt Q475S7, EC 2.7.1.170
  1,6-anhydro-N-acetyl-beta-muramate + ATP + H2O = N-acetyl-D-muramate 6-phosphate + ADP + H(+) [RHEA:24952]
  Function: Catalyzes the specific phosphorylation of 1,6-anhydro-N-acetylmuramic acid (anhMurNAc) with the simultaneous cleavage of the 1,6-anhydro ring, generating MurNAc-6-P. Is required for the utilization of anhMurNAc either imported from the medium or derived from its own cell wall murein, and thus plays a role in cell wall recycling.
  Evidence for the pathway: by sequence model
